Compound: 2-O-(alpha-D-Glucopyranosyl)-3-phospho-D-glycerate
KEGG compound C19791
Also called: (2R)-2-(alpha-D-Glucopyranosyloxy)-3-(phosphonooxy)propanoate

[Properties]
* Formula: C9H17O12P
* Exact mass: 348.0458
* Mol weight: 348.20

[Reactions]
* NDP-glucose + 3-Phospho-D-glycerate <=> NDP + 2-O-(alpha-D-Glucopyranosyl)-3-phospho-D-glycerate (R09663, EC 2.4.1.266)
* 2-O-(alpha-D-Glucopyranosyl)-3-phospho-D-glycerate + H2O <=> 2-O-(alpha-D-Glucopyranosyl)-D-glycerate + Orthophosphate (R09664, EC 3.1.3.85)
* GDP-mannose + 2-O-(alpha-D-Glucopyranosyl)-3-phospho-D-glycerate <=> GDP + 2-O-[2-O-(alpha-D-Mannopyranosyl)-alpha-D-glucopyranosyl]-3-phospho-D-glycerate (R09667, EC 2.4.1.270)

[Cross-references]
* PubChem: 135626258
* PDB-CCD: XDX[PDBj]
